Organism: Homo sapiens

Regulation collected from pathway and interaction resources:
1. AR (Androgen receptor) regulates transcription of [this gene product] [HTRIdb; PMID 20610535]
2. E2F4 (Transcription factor E2F4) regulates transcription of [this gene product] [HTRIdb; PMID 17531812]
3. Binding partners, no direction known: APTX [HPRD, SPIKE; PMID 16713569, 17145710]; PLEKHA5 [SPIKE; PMID 20936779]; PPARG [SPIKE; PMID 15615782]

Intercellular roles and location: intracellular

Target: CEP350
Identifier: Q5VT06
Protein name: Centrosome-associated protein 350